phosphorelay

Organism: Bacillus subtilis 168
Source: SubtiWiki functional category

Parent categories: Lifestyles > Sporulation

Sub-categories: Proteins controlling the activity of the kinases; Phosphatases controlling the phosphorelay; The kinases; Other protein controlling the activity of the phosphorelay

Genes and their functions:
- ftsE (BSU_35260): control of cell wall synthesis
   product: ABC transporter (ATP-binding protein)
   reaction: necessary for the autolysin activity of cwlO [PMID 23855774]
   localization: membrane associated (via ftsX) [PMID 18573177]
- ftsX (BSU_35250): control of cell wall synthesis
   product: ABC transporter (membrane protein)
   reaction: necessary for the autolysin activity of cwlO [PMID 23855774]
   localization: cell membrane [PMID 23869552]
- kapD (BSU_31470): regulation of sporulation initiation
   product: 3'-exoribonuclease, inhibitor of the kinA pathway to sporulation
   reaction: RNA degradation, e.g. the sigK mRNA [PMID 39817517]
   localization: assembles onto the surface of the developing spore [PMID 39817517]; cytoplasm (Homogeneous) [PMID 16479537]
- kipR (BSU_04100): regulation of sporulation initiation
   product: transcriptional regulator
- lrpA (BSU_05050): repression of glyA transcription and kinB-dependent sporulation
   product: transcription regulator (Lrp family)
- lrpB (BSU_05060): repression of glyA transcription and kinB-dependent sporulation
   product: transcription regulator (Lrp family)
- obg (BSU_27920): ribosome assembly, may be required to stimulate activity
   product: GTP-binding protein
   EC: 3.6.5.-
   reaction: binds and hydrolyzes GTP and readily exchanges GDP for GTP [PMID 39241998]; binds to the premature 50S ribosomal subunit and facilitates recruitment of rproteins and rRNA processing to form the mature 50S subunit [PMID 39241998]; binds GDP [PMID 39241998]; binds ppGpp [PMID 39241998]; binds GTP + Mg(2+) [PMID 39241998]
   localization: cytoplasm, throughout the cell [PMID 36406443]
- oppA (BSU_11430): initiation of sporulation, competence development
   product: oligopeptide ABC transporter (binding protein)
   reaction: required for the uptake of quorum sensing peptides such as phrH [PMID 21908671]
   modification: phosphorylation on (Tyr-301 OR Tyr-303) AND Thr-470 [PMID 17218307]
   localization: attached to the cell membrane (via oppB-oppC) [PMID 10092453]; at the outer side of the cell: extracellular (signal peptide) [PMID 18957862],  lipid modification as retention signal [PMID 18763711]
- oppB (BSU_11440): initiation of sporulation, competence development
   product: oligopeptide ABC transporter (permease)
   reaction: required for the uptake of quorum sensing peptides such as phrH [PMID 21908671]
   localization: cell membrane [PMID 10092453, 18763711]
- oppC (BSU_11450): initiation of sporulation, competence development
   product: oligopeptide ABC transporter (permease)
   reaction: required for the uptake of quorum sensing peptides such as phrH [PMID 21908671]
   localization: cell membrane [PMID 10092453]
- oppD (BSU_11460): initiation of sporulation, competence development
   product: oligopeptide ABC transporter (ATP-binding protein)
   reaction: required for the uptake of quorum sensing peptides such as phrH [PMID 21908671]
   localization: attached to the cell membrane (via oppB-oppC) [PMID 10092453]
- oppF (BSU_11470): initiation of sporulation, competence development
   product: oligopeptide ABC transporter (ATP-binding protein)
   reaction: required for the uptake of quorum sensing peptides such as phrH [PMID 21908671]
   localization: attached to the cell membrane (via oppB-oppC) [PMID 10092453]
- pepF (BSU_11540): protein degradation
   product: oligoendopeptidase
- phrH (BSU_06839): control of sporulation initiation
   product: secreted regulator of the activity of phosphatase rapH
   localization: secreted as hexapeptide TDRNTT [PMID 21908671], uptake by the (oppD-oppF)-(oppB-oppC)-oppA ABC transporter [PMID 21908671]
- rghR (BSU_33660): regulation of sporulation initiation
   product: transcriptional repressor (Xre family)
- ricT (BSU_00320): control of RNase Y activity, see Targets of the Y complex
   product: subunit of the regulatory iron-sulfur containing ricA-ricF-ricT complex
   reaction: the ricA-ricF-ricT complex acts as specificity factor for RNase Y-dependent processing of polycistronic mRNAs, see Targets of the Y complex [PMID 29794222]; the ricA-ricF-ricT complex stimulates spo0A phosphorylation in the phosphorelay [PMID 27501195]
   cofactors: two 4Fe-4S clusters (fully co-ordinates one cluster and contributes to the co-ordination of the second (with ricA and ricF)) [PMID 31530674, 28295778]
   localization: cytoplasm [PMID 35326384, 27501195]; cell membrane [PMID 35326384]; cell periphery, depending on RNase Y [PMID 29794222]
- spo0A (BSU_24220): initiation of sporulation
   product: phosphorelay response regulator
   reaction: activation of gene expression at the onset of sporulation (Spo0A regulon); coordination between DNA replication and initiation of sporulation by binding to sites close to the oriC (this limits re-initiation of replication) [PMID 23301687]; required for biofilm formation [PMID 11886552]; required for sliding [PMID 26152584]
   effectors: the phosphorylation state affects DNA binding activity; interaction with mecA inhibits the transcriptional activity of spo0AP [PMID 21435029]; transcription activation by spo0A-P is inhibited by interaction with mecA (in complex with clpC) [PMID 29446505]
   modification: receives phosphorylation from spo0B, dephosphorylation by spo0E, direct phosphorylation by kinC upon potassium leakage [PMID 19114652]; phosphorylation is enhanced in a rho mutant [PMID 28723971]
- yisP (BSU_10810): control of kinC activity
   product: farnesyl diphosphate phosphatase
   reaction: farnesyl diphosphate -→ farnesol [PMID 25308276]
   cofactors: NADH [PMID 20713508]
- kinA (BSU_13990): initiation of sporulation
   product: two-component sensor kinase
   reaction: autophosphorylation, phosphorylation of spo0F; mainly active in the older, inner regions of a colony (with kinB) [PMID 21097618]; ATP + protein L-histidine => ADP + protein N-phospho-L-histidine (according to UniProt)
   effectors: interaction with pxpB or sda inhibits autophosphorylation of kinA [PMID 9334321, 15023339]; autophosphorylation is inhibited by sivA and bslA [PMID 23335417]; activated by interaction with NAD(+) that indicated poor respiratory activity of the cell [PMID 23599347], this has been falsified [PMID 28449380]
   modification: autophosphorylation on a His residue
   localization: cytoplasm
- kinB (BSU_31450): initiation of sporulation
   product: two-component sensor kinase
   reaction: autophosphorylation, phosphorylation of spo0F; mainly active in the older, inner regions of a colony (with kinA) [PMID 21097618]; senses potassium level in the medium during initiation of sliding [PMID 26152584]; senses changes in respiratory activity [PMID 23599347]; senses nutrient starvation in MM medium to initiate sporulation [PMID 29314743]; ATP + protein L-histidine => ADP + protein N-phospho-L-histidine (according to UniProt)
   effectors: activity is triggered at low respiratory activity, this depends on a functional interaction with the respiration apparatus [PMID 23599347]
   modification: autophosphorylation on a His residue
   localization: cell membrane (integral membrane protein) [PMID 23599347]
- kinC (BSU_14490): initiation of sporulation
   product: two-component sensor kinase
   reaction: autophosphorylation, phosphorylation and dephosphorylation of spo0F as part of the phosphorelay [PMID 35012345]; direct phosphorylation of spo0A [PMID 19114652]; mainly active in the younger, outer regions of a colony (with kinD) [PMID 21097618]; phosphorylates spo0A in response to the presence of surfactin [PMID 22882210], this has been refuted [PMID 25701730]; required for initiation of sliding together with kinB [PMID 26152584]
   effectors: activity is triggered by potassium leakage [PMID 19114652], this has been refuted [PMID 25701730]; activity is triggered by polyisoprenoid lipids formed by yisP [PMID 20713508]; activity is stimulated by the interaction with floT [PMID 26297017]
   modification: autophosphorylation on a His residue
   localization: cell membrane (Heterogeneous) [PMID 16479537]; co-localizes with floT in discrete foci in the membrane [PMID 20713508]; the localization of kinC in membrane microdomains depends on floA and floT [PMID 22882210], this has been refuted [PMID 25701730]
- kinD (BSU_13660): initiation of sporulation
   product: two-component sensor kinase
   reaction: autophosphorylation, phosphorylation of spo0F, regulates the onset of sporulation by inhibiting the activity of spo0A until matrix, or a component therein, is sensed PubMed; dual role as a phosphatase or a kinase, activity is linked to the presence of extracellular matrix in the biofilms [PMID 20689749]; mainly active in the younger, outer regions of a colony (with kinC) [PMID 21097618]; ATP + protein L-histidine => ADP + protein N-phospho-L-histidine (according to UniProt)
   effectors: activity is stimulated by direct or indirect interaction with med [PMID 21622736]; may respond to the presence of extracellular glycerol bioRxiv; L-malate seems to trigger KinD activity [PMID 22716461], but this effect may be indirect due to the excretion of pyruvate that directly binds the extracytoplasmic sensing domain of KinD [PMID 23436677]; kinase activity is triggered and phosphatase activity is decreased by increased osmotic pressure [PMID 22882172]; activity is triggered in the presence of glycerol + manganese [PMID 23564171]
   modification: autophosphorylation on a His residue
   localization: cell membrane (according to UniProt)
- kinE (BSU_13530): initiation of sporulation
   product: two-component sensor kinase
   reaction: autophosphorylation, phosphorylation of spo0F; ATP + protein L-histidine => ADP + protein N-phospho-L-histidine (according to UniProt)
   modification: autophosphorylation on a His residue
- bslA (BSU_31080): biofilm formation, control of entry into sporulation via the phosphorelay
   product: biofilm surface layer, inhibitor of kinA autophosphorylation
   reaction: inhibits kinA autophophorylation [PMID 23335417]; contributes to the surface stiffness and increases the surface roughness of NCIB 3610 bioflms [PMID 26873313]
   localization: extracellular (signal peptide) [PMID 18957862]; biofilm matrix in an extracellular polysaccharide-dependent manner [PMID 22571672]; forms a layer on the biofilm surface [PMID 22571672]
- kapB (BSU_31460): control of sporulation initiation
   product: activator of kinB in the initiation of sporulation
   localization: cell membrane (according to UniProt)
- kbaA (BSU_01560): control of sporulation initiation
   product: effector of KinB activity
   localization: cell membrane (according to UniProt)
- pxpB (BSU_04080): detoxification of 5-oxoproline, control of the phosphorelay, initiation of sporulation
   product: subunit of 5-oxoprolinase, inhibitor of kinA
   reaction: 5-oxoproline + ATP => glutamate + ADP + Pi [PMID 28830929]
   effectors: binding of pxpC prevents pxpB from binding to kinA [PMID 9334321]
   kinetics: Km (5-oxoproline): 39 M [PMID 28830929]
- pxpC (BSU_04090): detoxification of 5-oxoproline, control of the phosphorelay, initiation of sporulation
   product: subunit of 5-oxoprolinase, antagonist of KipI
   reaction: 5-oxoproline + ATP => glutamate + ADP + Pi [PMID 28830929]
   kinetics: Km (5-oxoproline): 39 M [PMID 28830929]
- sda (BSU_25690): mediates a developmental checkpoint coupling initiation of Sporulation (phosphorylation of spo0A)to the function of replication initiation proteins
   product: developmental checkpoint protein
   reaction: Sda is a checkpoint protein that is upregulated in response to replication stress [PMID 11207367]; Sda inhibits the autokinase activity of kinA (and likely kinB as well). This in its turn results in reduced levels of Spo0A~P]]. Thus, replication stressed cells will not initiate sporulation.
- sivA (BSU_37800): control of entry into sporulation via the phosphorelay
   product: inhibitor of kinA autophosphorylation
   reaction: inhibits kinA autophophorylation [PMID 23335417]
   localization: membrane (according to Swiss-Prot); extracellular (signal peptide) [PMID 18957862]
- sivC (BSU_15960): control of entry into sporulation via the phosphorelay
   product: inhibitor of entry into sporulation
   reaction: inhibits kinB or kinC activity [PMID 23335417]
   localization: extracellular (signal peptide) [PMID 18957862]
- spo0B (BSU_27930): initiation of sporulation
   product: sporulation initiation phosphotransferase
- spo0F (BSU_37130): initiation of sporulation
   product: phosphotransferase of the sporulation initiation phosphorelay
   modification: phosphorylated on an Asp residue by kinA, kinB, kinC, kinD, or kinE; dephosphorylated by rapA, rapB, rapE, or rapH [PMID 17581123]
   localization: cytoplasm (according to Swiss-Prot)
- spo0A (BSU_24220): initiation of sporulation
   product: phosphorelay response regulator
   reaction: activation of gene expression at the onset of sporulation (Spo0A regulon); coordination between DNA replication and initiation of sporulation by binding to sites close to the oriC (this limits re-initiation of replication) [PMID 23301687]; required for biofilm formation [PMID 11886552]; required for sliding [PMID 26152584]
   effectors: the phosphorylation state affects DNA binding activity; interaction with mecA inhibits the transcriptional activity of spo0AP [PMID 21435029]; transcription activation by spo0A-P is inhibited by interaction with mecA (in complex with clpC) [PMID 29446505]
   modification: receives phosphorylation from spo0B, dephosphorylation by spo0E, direct phosphorylation by kinC upon potassium leakage [PMID 19114652]; phosphorylation is enhanced in a rho mutant [PMID 28723971]
- rapA (BSU_12430): control of sporulation initiation
   product: response regulator aspartate phosphatase
- rapB (BSU_36690): control of sporulation initiation
   product: response regulator aspartate phosphatase
- rapE (BSU_25830): control of sporulation initiation
   product: response regulator aspartate phosphatase
- rapH (BSU_06830): control of sporulation initiation and comA activity
   product: response regulator aspartate phosphatase
   reaction: binds to and thereby inhibits comA activity [PMID 17581123]; RapH dephosphorylates spo0F-P and thereby controls the phosphorelay [PMID 17581123]; in addition to dephosphorylating spo0F, RapH can antagonize sporulation by sterically blocking phosphoryl transfer to and from spo0F  [PMID 21346797]
   effectors: interaction with phrH inhibits dephosphorylation of spo0F and sequestration of comA by rapH [PMID 21908671]
- spo0E (BSU_13640): initiation of sporulation
   product: spo0A-P phosphatase
- yisI (BSU_10730): control of sporulation initiation
   product: spo0A-P phosphatase
- ynzD (BSU_17920): control of sporulation initiation
   product: Spo0A-P phosphatase
- phrA (BSU_12440): control of sporulation initiation
   product: phosphatase (rapA) inhibitor
- phrE (BSU_25840): control of sporulation initiation
   product: phosphatase (RapE) regulator
- phrH (BSU_06839): control of sporulation initiation
   product: secreted regulator of the activity of phosphatase rapH
   localization: secreted as hexapeptide TDRNTT [PMID 21908671], uptake by the (oppD-oppF)-(oppB-oppC)-oppA ABC transporter [PMID 21908671]
- ricA (BSU_17020): control of RNase Y activity, see Targets of the Y complex
   product: subunit of the regulatory iron-sulfur containing ricA-ricF-ricT complex
   reaction: the ricA-ricF-ricT complex acts as specificity factor for RNase Y-dependent processing of polycistronic mRNAs, see Targets of the Y complex [PMID 29794222]; the ricA-ricF-ricT complex stimulates spo0A phosphorylation in the phosphorelay [PMID 27501195]
   cofactors: one 4Fe-4S cluster (contributes to the co-ordination of the cluster (with ricF and ricT)) [PMID 31530674]
   localization: cytoplasm [PMID 35326384, 27501195]
- ricF (BSU_14990): control of RNase Y activity, see Targets of the Y complex
   product: subunit of the regulatory iron-sulfur containing ricA-ricF-ricT complex
   reaction: the ricA-ricF-ricT complex acts as specificity factor for RNase Y-dependent processing of polycistronic mRNAs, see Targets of the Y complex [PMID 29794222]; the ricA-ricF-ricT complex stimulates spo0A phosphorylation in the phosphorelay [PMID 27501195]
   cofactors: one 4Fe-4S cluster (contributes to the co-ordination of the cluster (with ricA and ricT)) [PMID 31530674]
   localization: cytoplasm [PMID 35326384, 27501195]
- ricT (BSU_00320): control of RNase Y activity, see Targets of the Y complex
   product: subunit of the regulatory iron-sulfur containing ricA-ricF-ricT complex
   reaction: the ricA-ricF-ricT complex acts as specificity factor for RNase Y-dependent processing of polycistronic mRNAs, see Targets of the Y complex [PMID 29794222]; the ricA-ricF-ricT complex stimulates spo0A phosphorylation in the phosphorelay [PMID 27501195]
   cofactors: two 4Fe-4S clusters (fully co-ordinates one cluster and contributes to the co-ordination of the second (with ricA and ricF)) [PMID 31530674, 28295778]
   localization: cytoplasm [PMID 35326384, 27501195]; cell membrane [PMID 35326384]; cell periphery, depending on RNase Y [PMID 29794222]
